L-lysine biosynthesis via DAP pathway in Escherichia coli O6:K15:H31 (strain 536 / UPEC)

Class: Amino-acid biosynthesis

Sub-pathway: (S)-tetrahydrodipicolinate from L-aspartate
Step 4 of 4: 4-hydroxy-tetrahydrodipicolinate reductase, gene dapB (ECP_0029), UniProt Q0TLW0, EC 1.17.1.8
  (S)-2,3,4,5-tetrahydrodipicolinate + NAD(+) + H2O = (2S,4S)-4-hydroxy-2,3,4,5-tetrahydrodipicolinate + NADH + H(+) [RHEA:35323]
  (S)-2,3,4,5-tetrahydrodipicolinate + NADP(+) + H2O = (2S,4S)-4-hydroxy-2,3,4,5-tetrahydrodipicolinate + NADPH + H(+) [RHEA:35331]
  Location: Cytoplasm
  Function: Catalyzes the conversion of 4-hydroxy-tetrahydrodipicolinate (HTPA) to tetrahydrodipicolinate.
  Evidence for the pathway: by sequence model

Sub-pathway: LL-2,6-diaminopimelate from (S)-tetrahydrodipicolinate (succinylase route)
Step 1 of 3: 2,3,4,5-tetrahydropyridine-2,6-dicarboxylate N-succinyltransferase, gene dapD (ECP_0174), UniProt Q0TLG7, EC 2.3.1.117
  (S)-2,3,4,5-tetrahydrodipicolinate + succinyl-CoA + H2O = (S)-2-succinylamino-6-oxoheptanedioate + CoA [RHEA:17325]
  Location: Cytoplasm
  Evidence for the pathway: by sequence model
Step 3 of 3: Succinyl-diaminopimelate desuccinylase, gene dapE (ECP_2485), UniProt Q0TF05, EC 3.5.1.18
  N-succinyl-(2S,6S)-2,6-diaminopimelate + H2O = (2S,6S)-2,6-diaminopimelate + succinate [RHEA:22608]
  Cofactors: Zn(2+), Co(2+)
  Function: Catalyzes the hydrolysis of N-succinyl-L,L-diaminopimelic acid (SDAP), forming succinate and LL-2,6-diaminopimelate (DAP), an intermediate involved in the bacterial biosynthesis of lysine and meso-diaminopimelic acid, an essential component of bacterial cell walls.
  Evidence for the pathway: by sequence model

Sub-pathway: DL-2,6-diaminopimelate from LL-2,6-diaminopimelate
Step 1 of 1: Diaminopimelate epimerase, gene dapF (ECP_4003), UniProt Q0TAR6, EC 5.1.1.7
  (2S,6S)-2,6-diaminopimelate = meso-2,6-diaminopimelate [RHEA:15393]
  Location: Cytoplasm
  Function: Catalyzes the stereoinversion of LL-2,6-diaminopimelate (L,L-DAP) to meso-diaminopimelate (meso-DAP), a precursor of L-lysine and an essential component of the bacterial peptidoglycan.
  Evidence for the pathway: by sequence model
